PCB 180 (part 8 of 17)
Mus musculus, Comparative Toxicogenomics Database, MeSH C410127

- [2,4,4'-trichlorobiphenyl co-treated with 2,5,2',5'-tetrachlorobiphenyl co-treated with 2,4,5,2',5'-pentachlorobiphenyl co-treated with 2,2',3',4,4',5-hexachlorobiphenyl co-treated with 2,4,5,2',4',5'-hexachlorobiphenyl co-treated with PCB 180] results in decreased expression of ISCA1 mRNA (PMID 25510870)
- [2,4,4'-trichlorobiphenyl co-treated with 2,5,2',5'-tetrachlorobiphenyl co-treated with 2,4,5,2',5'-pentachlorobiphenyl co-treated with 2,2',3',4,4',5-hexachlorobiphenyl co-treated with 2,4,5,2',4',5'-hexachlorobiphenyl co-treated with PCB 180] results in decreased expression of ISM2 mRNA (PMID 25510870)
- [2,4,4'-trichlorobiphenyl co-treated with 2,5,2',5'-tetrachlorobiphenyl co-treated with 2,4,5,2',5'-pentachlorobiphenyl co-treated with 2,2',3',4,4',5-hexachlorobiphenyl co-treated with 2,4,5,2',4',5'-hexachlorobiphenyl co-treated with PCB 180] results in increased expression of ITGA4 mRNA (PMID 25510870)
- [2,4,4'-trichlorobiphenyl co-treated with 2,5,2',5'-tetrachlorobiphenyl co-treated with 2,4,5,2',5'-pentachlorobiphenyl co-treated with 2,2',3',4,4',5-hexachlorobiphenyl co-treated with 2,4,5,2',4',5'-hexachlorobiphenyl co-treated with PCB 180] results in decreased expression of ITGAD mRNA (PMID 25510870)
- [2,4,4'-trichlorobiphenyl co-treated with 2,5,2',5'-tetrachlorobiphenyl co-treated with 2,4,5,2',5'-pentachlorobiphenyl co-treated with 2,2',3',4,4',5-hexachlorobiphenyl co-treated with 2,4,5,2',4',5'-hexachlorobiphenyl co-treated with PCB 180] results in decreased expression of ITPKA mRNA (PMID 25510870)
- [2,4,4'-trichlorobiphenyl co-treated with 2,5,2',5'-tetrachlorobiphenyl co-treated with 2,4,5,2',5'-pentachlorobiphenyl co-treated with 2,2',3',4,4',5-hexachlorobiphenyl co-treated with 2,4,5,2',4',5'-hexachlorobiphenyl co-treated with PCB 180] results in decreased expression of ITPR1 mRNA (PMID 25510870)
- [2,4,4'-trichlorobiphenyl co-treated with 2,5,2',5'-tetrachlorobiphenyl co-treated with 2,4,5,2',5'-pentachlorobiphenyl co-treated with 2,2',3',4,4',5-hexachlorobiphenyl co-treated with 2,4,5,2',4',5'-hexachlorobiphenyl co-treated with PCB 180] results in decreased expression of ITPRID1 mRNA (PMID 25510870)
- [2,4,4'-trichlorobiphenyl co-treated with 2,5,2',5'-tetrachlorobiphenyl co-treated with 2,4,5,2',5'-pentachlorobiphenyl co-treated with 2,2',3',4,4',5-hexachlorobiphenyl co-treated with 2,4,5,2',4',5'-hexachlorobiphenyl co-treated with PCB 180] results in increased expression of ITSN1 mRNA (PMID 25510870)
- [2,4,4'-trichlorobiphenyl co-treated with 2,5,2',5'-tetrachlorobiphenyl co-treated with 2,4,5,2',5'-pentachlorobiphenyl co-treated with 2,2',3',4,4',5-hexachlorobiphenyl co-treated with 2,4,5,2',4',5'-hexachlorobiphenyl co-treated with PCB 180] results in increased expression of IWS1 mRNA (PMID 25510870)
- [2,4,4'-trichlorobiphenyl co-treated with 2,5,2',5'-tetrachlorobiphenyl co-treated with 2,4,5,2',5'-pentachlorobiphenyl co-treated with 2,2',3',4,4',5-hexachlorobiphenyl co-treated with 2,4,5,2',4',5'-hexachlorobiphenyl co-treated with PCB 180] results in decreased expression of JPH1 mRNA (PMID 25510870)
- [2,4,4'-trichlorobiphenyl co-treated with 2,5,2',5'-tetrachlorobiphenyl co-treated with 2,4,5,2',5'-pentachlorobiphenyl co-treated with 2,2',3',4,4',5-hexachlorobiphenyl co-treated with 2,4,5,2',4',5'-hexachlorobiphenyl co-treated with PCB 180] results in decreased expression of JPH3 mRNA (PMID 25510870)
- [2,4,4'-trichlorobiphenyl co-treated with 2,5,2',5'-tetrachlorobiphenyl co-treated with 2,4,5,2',5'-pentachlorobiphenyl co-treated with 2,2',3',4,4',5-hexachlorobiphenyl co-treated with 2,4,5,2',4',5'-hexachlorobiphenyl co-treated with PCB 180] results in decreased expression of KALRN mRNA (PMID 25510870)
- [2,4,4'-trichlorobiphenyl co-treated with 2,5,2',5'-tetrachlorobiphenyl co-treated with 2,4,5,2',5'-pentachlorobiphenyl co-treated with 2,2',3',4,4',5-hexachlorobiphenyl co-treated with 2,4,5,2',4',5'-hexachlorobiphenyl co-treated with PCB 180] results in increased expression of KANTR mRNA (PMID 25510870)
- [2,4,4'-trichlorobiphenyl co-treated with 2,5,2',5'-tetrachlorobiphenyl co-treated with 2,4,5,2',5'-pentachlorobiphenyl co-treated with 2,2',3',4,4',5-hexachlorobiphenyl co-treated with 2,4,5,2',4',5'-hexachlorobiphenyl co-treated with PCB 180] results in increased expression of KAT14 mRNA (PMID 25510870)
- [2,4,4'-trichlorobiphenyl co-treated with 2,5,2',5'-tetrachlorobiphenyl co-treated with 2,4,5,2',5'-pentachlorobiphenyl co-treated with 2,2',3',4,4',5-hexachlorobiphenyl co-treated with 2,4,5,2',4',5'-hexachlorobiphenyl co-treated with PCB 180] results in decreased expression of KBTBD12 mRNA (PMID 25510870)
- [2,4,4'-trichlorobiphenyl co-treated with 2,5,2',5'-tetrachlorobiphenyl co-treated with 2,4,5,2',5'-pentachlorobiphenyl co-treated with 2,2',3',4,4',5-hexachlorobiphenyl co-treated with 2,4,5,2',4',5'-hexachlorobiphenyl co-treated with PCB 180] results in decreased expression of KCNAB2 mRNA (PMID 25510870)
- [2,4,4'-trichlorobiphenyl co-treated with 2,5,2',5'-tetrachlorobiphenyl co-treated with 2,4,5,2',5'-pentachlorobiphenyl co-treated with 2,2',3',4,4',5-hexachlorobiphenyl co-treated with 2,4,5,2',4',5'-hexachlorobiphenyl co-treated with PCB 180] results in decreased expression of KCNC3 mRNA (PMID 25510870)
- [2,4,4'-trichlorobiphenyl co-treated with 2,5,2',5'-tetrachlorobiphenyl co-treated with 2,4,5,2',5'-pentachlorobiphenyl co-treated with 2,2',3',4,4',5-hexachlorobiphenyl co-treated with 2,4,5,2',4',5'-hexachlorobiphenyl co-treated with PCB 180] results in decreased expression of KCND2 mRNA (PMID 25510870)
- [2,4,4'-trichlorobiphenyl co-treated with 2,5,2',5'-tetrachlorobiphenyl co-treated with 2,4,5,2',5'-pentachlorobiphenyl co-treated with 2,2',3',4,4',5-hexachlorobiphenyl co-treated with 2,4,5,2',4',5'-hexachlorobiphenyl co-treated with PCB 180] results in decreased expression of KCND3 mRNA (PMID 25510870)
- [2,4,4'-trichlorobiphenyl co-treated with 2,5,2',5'-tetrachlorobiphenyl co-treated with 2,4,5,2',5'-pentachlorobiphenyl co-treated with 2,2',3',4,4',5-hexachlorobiphenyl co-treated with 2,4,5,2',4',5'-hexachlorobiphenyl co-treated with PCB 180] results in decreased expression of KCNE2 mRNA (PMID 25510870)
- [2,4,4'-trichlorobiphenyl co-treated with 2,5,2',5'-tetrachlorobiphenyl co-treated with 2,4,5,2',5'-pentachlorobiphenyl co-treated with 2,2',3',4,4',5-hexachlorobiphenyl co-treated with 2,4,5,2',4',5'-hexachlorobiphenyl co-treated with PCB 180] results in decreased expression of KCNG2 mRNA (PMID 25510870)
- [2,4,4'-trichlorobiphenyl co-treated with 2,5,2',5'-tetrachlorobiphenyl co-treated with 2,4,5,2',5'-pentachlorobiphenyl co-treated with 2,2',3',4,4',5-hexachlorobiphenyl co-treated with 2,4,5,2',4',5'-hexachlorobiphenyl co-treated with PCB 180] results in decreased expression of KCNG4 mRNA (PMID 25510870)
- [2,4,4'-trichlorobiphenyl co-treated with 2,5,2',5'-tetrachlorobiphenyl co-treated with 2,4,5,2',5'-pentachlorobiphenyl co-treated with 2,2',3',4,4',5-hexachlorobiphenyl co-treated with 2,4,5,2',4',5'-hexachlorobiphenyl co-treated with PCB 180] results in decreased expression of KCNIP4 mRNA (PMID 25510870)
- [2,4,4'-trichlorobiphenyl co-treated with 2,5,2',5'-tetrachlorobiphenyl co-treated with 2,4,5,2',5'-pentachlorobiphenyl co-treated with 2,2',3',4,4',5-hexachlorobiphenyl co-treated with 2,4,5,2',4',5'-hexachlorobiphenyl co-treated with PCB 180] results in decreased expression of KCNJ13 mRNA (PMID 25510870)
- [2,4,4'-trichlorobiphenyl co-treated with 2,5,2',5'-tetrachlorobiphenyl co-treated with 2,4,5,2',5'-pentachlorobiphenyl co-treated with 2,2',3',4,4',5-hexachlorobiphenyl co-treated with 2,4,5,2',4',5'-hexachlorobiphenyl co-treated with PCB 180] results in decreased expression of KCNK12 mRNA (PMID 25510870)
- [2,4,4'-trichlorobiphenyl co-treated with 2,5,2',5'-tetrachlorobiphenyl co-treated with 2,4,5,2',5'-pentachlorobiphenyl co-treated with 2,2',3',4,4',5-hexachlorobiphenyl co-treated with 2,4,5,2',4',5'-hexachlorobiphenyl co-treated with PCB 180] results in decreased expression of KCNMA1 mRNA (PMID 25510870)
- [2,4,4'-trichlorobiphenyl co-treated with 2,5,2',5'-tetrachlorobiphenyl co-treated with 2,4,5,2',5'-pentachlorobiphenyl co-treated with 2,2',3',4,4',5-hexachlorobiphenyl co-treated with 2,4,5,2',4',5'-hexachlorobiphenyl co-treated with PCB 180] results in decreased expression of KCNMA1 protein (PMID 25510870)
- [2,4,4'-trichlorobiphenyl co-treated with 2,5,2',5'-tetrachlorobiphenyl co-treated with 2,4,5,2',5'-pentachlorobiphenyl co-treated with 2,2',3',4,4',5-hexachlorobiphenyl co-treated with 2,4,5,2',4',5'-hexachlorobiphenyl co-treated with PCB 180] results in decreased expression of KCNMB2 mRNA (PMID 25510870)
- [2,4,4'-trichlorobiphenyl co-treated with 2,5,2',5'-tetrachlorobiphenyl co-treated with 2,4,5,2',5'-pentachlorobiphenyl co-treated with 2,2',3',4,4',5-hexachlorobiphenyl co-treated with 2,4,5,2',4',5'-hexachlorobiphenyl co-treated with PCB 180] results in increased expression of KCNQ2 mRNA (PMID 25510870)
- [2,4,4'-trichlorobiphenyl co-treated with 2,5,2',5'-tetrachlorobiphenyl co-treated with 2,4,5,2',5'-pentachlorobiphenyl co-treated with 2,2',3',4,4',5-hexachlorobiphenyl co-treated with 2,4,5,2',4',5'-hexachlorobiphenyl co-treated with PCB 180] results in increased expression of KCNQ5 mRNA (PMID 25510870)
- [2,4,4'-trichlorobiphenyl co-treated with 2,5,2',5'-tetrachlorobiphenyl co-treated with 2,4,5,2',5'-pentachlorobiphenyl co-treated with 2,2',3',4,4',5-hexachlorobiphenyl co-treated with 2,4,5,2',4',5'-hexachlorobiphenyl co-treated with PCB 180] results in decreased expression of KCTD14 mRNA (PMID 25510870)
- [2,4,4'-trichlorobiphenyl co-treated with 2,5,2',5'-tetrachlorobiphenyl co-treated with 2,4,5,2',5'-pentachlorobiphenyl co-treated with 2,2',3',4,4',5-hexachlorobiphenyl co-treated with 2,4,5,2',4',5'-hexachlorobiphenyl co-treated with PCB 180] results in increased expression of KCTD15 mRNA (PMID 25510870)
- [2,4,4'-trichlorobiphenyl co-treated with 2,5,2',5'-tetrachlorobiphenyl co-treated with 2,4,5,2',5'-pentachlorobiphenyl co-treated with 2,2',3',4,4',5-hexachlorobiphenyl co-treated with 2,4,5,2',4',5'-hexachlorobiphenyl co-treated with PCB 180] results in increased expression of KDM5B mRNA (PMID 25510870)
- [2,4,4'-trichlorobiphenyl co-treated with 2,5,2',5'-tetrachlorobiphenyl co-treated with 2,4,5,2',5'-pentachlorobiphenyl co-treated with 2,2',3',4,4',5-hexachlorobiphenyl co-treated with 2,4,5,2',4',5'-hexachlorobiphenyl co-treated with PCB 180] results in increased expression of KDM6B mRNA (PMID 25510870)
- [2,4,4'-trichlorobiphenyl co-treated with 2,5,2',5'-tetrachlorobiphenyl co-treated with 2,4,5,2',5'-pentachlorobiphenyl co-treated with 2,2',3',4,4',5-hexachlorobiphenyl co-treated with 2,4,5,2',4',5'-hexachlorobiphenyl co-treated with PCB 180] results in increased expression of KDR mRNA (PMID 25510870)
- [2,4,4'-trichlorobiphenyl co-treated with 2,5,2',5'-tetrachlorobiphenyl co-treated with 2,4,5,2',5'-pentachlorobiphenyl co-treated with 2,2',3',4,4',5-hexachlorobiphenyl co-treated with 2,4,5,2',4',5'-hexachlorobiphenyl co-treated with PCB 180] results in increased expression of KEL mRNA (PMID 25510870)
- [2,4,4'-trichlorobiphenyl co-treated with 2,5,2',5'-tetrachlorobiphenyl co-treated with 2,4,5,2',5'-pentachlorobiphenyl co-treated with 2,2',3',4,4',5-hexachlorobiphenyl co-treated with 2,4,5,2',4',5'-hexachlorobiphenyl co-treated with PCB 180] results in increased expression of KIF15 mRNA (PMID 25510870)
- [2,4,4'-trichlorobiphenyl co-treated with 2,5,2',5'-tetrachlorobiphenyl co-treated with 2,4,5,2',5'-pentachlorobiphenyl co-treated with 2,2',3',4,4',5-hexachlorobiphenyl co-treated with 2,4,5,2',4',5'-hexachlorobiphenyl co-treated with PCB 180] results in decreased expression of KIF17 mRNA (PMID 25510870)
- [2,4,4'-trichlorobiphenyl co-treated with 2,5,2',5'-tetrachlorobiphenyl co-treated with 2,4,5,2',5'-pentachlorobiphenyl co-treated with 2,2',3',4,4',5-hexachlorobiphenyl co-treated with 2,4,5,2',4',5'-hexachlorobiphenyl co-treated with PCB 180] results in increased expression of KIF18A mRNA (PMID 25510870)
- [2,4,4'-trichlorobiphenyl co-treated with 2,5,2',5'-tetrachlorobiphenyl co-treated with 2,4,5,2',5'-pentachlorobiphenyl co-treated with 2,2',3',4,4',5-hexachlorobiphenyl co-treated with 2,4,5,2',4',5'-hexachlorobiphenyl co-treated with PCB 180] results in increased expression of KIF18B mRNA (PMID 25510870)
- [2,4,4'-trichlorobiphenyl co-treated with 2,5,2',5'-tetrachlorobiphenyl co-treated with 2,4,5,2',5'-pentachlorobiphenyl co-treated with 2,2',3',4,4',5-hexachlorobiphenyl co-treated with 2,4,5,2',4',5'-hexachlorobiphenyl co-treated with PCB 180] results in increased expression of KIF1B mRNA (PMID 25510870)
- [2,4,4'-trichlorobiphenyl co-treated with 2,5,2',5'-tetrachlorobiphenyl co-treated with 2,4,5,2',5'-pentachlorobiphenyl co-treated with 2,2',3',4,4',5-hexachlorobiphenyl co-treated with 2,4,5,2',4',5'-hexachlorobiphenyl co-treated with PCB 180] results in increased expression of KIF20A mRNA (PMID 25510870)
- [2,4,4'-trichlorobiphenyl co-treated with 2,5,2',5'-tetrachlorobiphenyl co-treated with 2,4,5,2',5'-pentachlorobiphenyl co-treated with 2,2',3',4,4',5-hexachlorobiphenyl co-treated with 2,4,5,2',4',5'-hexachlorobiphenyl co-treated with PCB 180] results in increased expression of KIF20B mRNA (PMID 25510870)
- [2,4,4'-trichlorobiphenyl co-treated with 2,5,2',5'-tetrachlorobiphenyl co-treated with 2,4,5,2',5'-pentachlorobiphenyl co-treated with 2,2',3',4,4',5-hexachlorobiphenyl co-treated with 2,4,5,2',4',5'-hexachlorobiphenyl co-treated with PCB 180] results in increased expression of KIF21B mRNA (PMID 25510870)
- [2,4,4'-trichlorobiphenyl co-treated with 2,5,2',5'-tetrachlorobiphenyl co-treated with 2,4,5,2',5'-pentachlorobiphenyl co-treated with 2,2',3',4,4',5-hexachlorobiphenyl co-treated with 2,4,5,2',4',5'-hexachlorobiphenyl co-treated with PCB 180] results in increased expression of KIF23 mRNA (PMID 25510870)
- [2,4,4'-trichlorobiphenyl co-treated with 2,5,2',5'-tetrachlorobiphenyl co-treated with 2,4,5,2',5'-pentachlorobiphenyl co-treated with 2,2',3',4,4',5-hexachlorobiphenyl co-treated with 2,4,5,2',4',5'-hexachlorobiphenyl co-treated with PCB 180] results in decreased expression of KIF26B mRNA (PMID 25510870)
- [2,4,4'-trichlorobiphenyl co-treated with 2,5,2',5'-tetrachlorobiphenyl co-treated with 2,4,5,2',5'-pentachlorobiphenyl co-treated with 2,2',3',4,4',5-hexachlorobiphenyl co-treated with 2,4,5,2',4',5'-hexachlorobiphenyl co-treated with PCB 180] results in increased expression of KIF2C mRNA (PMID 25510870)
- [2,4,4'-trichlorobiphenyl co-treated with 2,5,2',5'-tetrachlorobiphenyl co-treated with 2,4,5,2',5'-pentachlorobiphenyl co-treated with 2,2',3',4,4',5-hexachlorobiphenyl co-treated with 2,4,5,2',4',5'-hexachlorobiphenyl co-treated with PCB 180] results in increased expression of KIF4 mRNA (PMID 25510870)
- [2,4,4'-trichlorobiphenyl co-treated with 2,5,2',5'-tetrachlorobiphenyl co-treated with 2,4,5,2',5'-pentachlorobiphenyl co-treated with 2,2',3',4,4',5-hexachlorobiphenyl co-treated with 2,4,5,2',4',5'-hexachlorobiphenyl co-treated with PCB 180] results in increased expression of KIF5A mRNA (PMID 25510870)
- [2,4,4'-trichlorobiphenyl co-treated with 2,5,2',5'-tetrachlorobiphenyl co-treated with 2,4,5,2',5'-pentachlorobiphenyl co-treated with 2,2',3',4,4',5-hexachlorobiphenyl co-treated with 2,4,5,2',4',5'-hexachlorobiphenyl co-treated with PCB 180] results in increased expression of KIFC1 mRNA (PMID 25510870)
- [2,4,4'-trichlorobiphenyl co-treated with 2,5,2',5'-tetrachlorobiphenyl co-treated with 2,4,5,2',5'-pentachlorobiphenyl co-treated with 2,2',3',4,4',5-hexachlorobiphenyl co-treated with 2,4,5,2',4',5'-hexachlorobiphenyl co-treated with PCB 180] results in increased expression of KIFC5B mRNA (PMID 25510870)
- [2,4,4'-trichlorobiphenyl co-treated with 2,5,2',5'-tetrachlorobiphenyl co-treated with 2,4,5,2',5'-pentachlorobiphenyl co-treated with 2,2',3',4,4',5-hexachlorobiphenyl co-treated with 2,4,5,2',4',5'-hexachlorobiphenyl co-treated with PCB 180] results in increased expression of KIN mRNA (PMID 25510870)
- [2,4,4'-trichlorobiphenyl co-treated with 2,5,2',5'-tetrachlorobiphenyl co-treated with 2,4,5,2',5'-pentachlorobiphenyl co-treated with 2,2',3',4,4',5-hexachlorobiphenyl co-treated with 2,4,5,2',4',5'-hexachlorobiphenyl co-treated with PCB 180] results in increased expression of KIRREL1 mRNA (PMID 25510870)
- [2,4,4'-trichlorobiphenyl co-treated with 2,5,2',5'-tetrachlorobiphenyl co-treated with 2,4,5,2',5'-pentachlorobiphenyl co-treated with 2,2',3',4,4',5-hexachlorobiphenyl co-treated with 2,4,5,2',4',5'-hexachlorobiphenyl co-treated with PCB 180] results in decreased expression of KISS1 mRNA (PMID 25510870)
- [2,4,4'-trichlorobiphenyl co-treated with 2,5,2',5'-tetrachlorobiphenyl co-treated with 2,4,5,2',5'-pentachlorobiphenyl co-treated with 2,2',3',4,4',5-hexachlorobiphenyl co-treated with 2,4,5,2',4',5'-hexachlorobiphenyl co-treated with PCB 180] results in increased expression of KLF11 mRNA (PMID 25510870)
- [2,4,4'-trichlorobiphenyl co-treated with 2,5,2',5'-tetrachlorobiphenyl co-treated with 2,4,5,2',5'-pentachlorobiphenyl co-treated with 2,2',3',4,4',5-hexachlorobiphenyl co-treated with 2,4,5,2',4',5'-hexachlorobiphenyl co-treated with PCB 180] results in increased expression of KLF12 mRNA (PMID 25510870)
- [2,4,4'-trichlorobiphenyl co-treated with 2,5,2',5'-tetrachlorobiphenyl co-treated with 2,4,5,2',5'-pentachlorobiphenyl co-treated with 2,2',3',4,4',5-hexachlorobiphenyl co-treated with 2,4,5,2',4',5'-hexachlorobiphenyl co-treated with PCB 180] results in increased expression of KLRA15 mRNA (PMID 25510870)
- [2,4,4'-trichlorobiphenyl co-treated with 2,5,2',5'-tetrachlorobiphenyl co-treated with 2,4,5,2',5'-pentachlorobiphenyl co-treated with 2,2',3',4,4',5-hexachlorobiphenyl co-treated with 2,4,5,2',4',5'-hexachlorobiphenyl co-treated with PCB 180] results in increased expression of KLRA16 mRNA (PMID 25510870)
- [2,4,4'-trichlorobiphenyl co-treated with 2,5,2',5'-tetrachlorobiphenyl co-treated with 2,4,5,2',5'-pentachlorobiphenyl co-treated with 2,2',3',4,4',5-hexachlorobiphenyl co-treated with 2,4,5,2',4',5'-hexachlorobiphenyl co-treated with PCB 180] results in increased expression of KLRA22 mRNA (PMID 25510870)
- [2,4,4'-trichlorobiphenyl co-treated with 2,5,2',5'-tetrachlorobiphenyl co-treated with 2,4,5,2',5'-pentachlorobiphenyl co-treated with 2,2',3',4,4',5-hexachlorobiphenyl co-treated with 2,4,5,2',4',5'-hexachlorobiphenyl co-treated with PCB 180] results in increased expression of KLRA23 mRNA (PMID 25510870)
- [2,4,4'-trichlorobiphenyl co-treated with 2,5,2',5'-tetrachlorobiphenyl co-treated with 2,4,5,2',5'-pentachlorobiphenyl co-treated with 2,2',3',4,4',5-hexachlorobiphenyl co-treated with 2,4,5,2',4',5'-hexachlorobiphenyl co-treated with PCB 180] results in increased expression of KLRA7 mRNA (PMID 25510870)
- [2,4,4'-trichlorobiphenyl co-treated with 2,5,2',5'-tetrachlorobiphenyl co-treated with 2,4,5,2',5'-pentachlorobiphenyl co-treated with 2,2',3',4,4',5-hexachlorobiphenyl co-treated with 2,4,5,2',4',5'-hexachlorobiphenyl co-treated with PCB 180] results in decreased expression of KNDC1 mRNA (PMID 25510870)
- [2,4,4'-trichlorobiphenyl co-treated with 2,5,2',5'-tetrachlorobiphenyl co-treated with 2,4,5,2',5'-pentachlorobiphenyl co-treated with 2,2',3',4,4',5-hexachlorobiphenyl co-treated with 2,4,5,2',4',5'-hexachlorobiphenyl co-treated with PCB 180] results in increased expression of KNSTRN mRNA (PMID 25510870)
- [2,4,4'-trichlorobiphenyl co-treated with 2,5,2',5'-tetrachlorobiphenyl co-treated with 2,4,5,2',5'-pentachlorobiphenyl co-treated with 2,2',3',4,4',5-hexachlorobiphenyl co-treated with 2,4,5,2',4',5'-hexachlorobiphenyl co-treated with PCB 180] results in increased expression of KNTC1 mRNA (PMID 25510870)
- [2,4,4'-trichlorobiphenyl co-treated with 2,5,2',5'-tetrachlorobiphenyl co-treated with 2,4,5,2',5'-pentachlorobiphenyl co-treated with 2,2',3',4,4',5-hexachlorobiphenyl co-treated with 2,4,5,2',4',5'-hexachlorobiphenyl co-treated with PCB 180] results in increased expression of KPNA2 mRNA (PMID 25510870)
- [2,4,4'-trichlorobiphenyl co-treated with 2,5,2',5'-tetrachlorobiphenyl co-treated with 2,4,5,2',5'-pentachlorobiphenyl co-treated with 2,2',3',4,4',5-hexachlorobiphenyl co-treated with 2,4,5,2',4',5'-hexachlorobiphenyl co-treated with PCB 180] results in decreased expression of KRT71 mRNA (PMID 25510870)
- [2,4,4'-trichlorobiphenyl co-treated with 2,5,2',5'-tetrachlorobiphenyl co-treated with 2,4,5,2',5'-pentachlorobiphenyl co-treated with 2,2',3',4,4',5-hexachlorobiphenyl co-treated with 2,4,5,2',4',5'-hexachlorobiphenyl co-treated with PCB 180] results in decreased expression of KRT78 mRNA (PMID 25510870)
- [2,4,4'-trichlorobiphenyl co-treated with 2,5,2',5'-tetrachlorobiphenyl co-treated with 2,4,5,2',5'-pentachlorobiphenyl co-treated with 2,2',3',4,4',5-hexachlorobiphenyl co-treated with 2,4,5,2',4',5'-hexachlorobiphenyl co-treated with PCB 180] results in decreased expression of KRT85 mRNA (PMID 25510870)
- [2,4,4'-trichlorobiphenyl co-treated with 2,5,2',5'-tetrachlorobiphenyl co-treated with 2,4,5,2',5'-pentachlorobiphenyl co-treated with 2,2',3',4,4',5-hexachlorobiphenyl co-treated with 2,4,5,2',4',5'-hexachlorobiphenyl co-treated with PCB 180] results in decreased expression of KRTAP19-4 mRNA (PMID 25510870)
- [2,4,4'-trichlorobiphenyl co-treated with 2,5,2',5'-tetrachlorobiphenyl co-treated with 2,4,5,2',5'-pentachlorobiphenyl co-treated with 2,2',3',4,4',5-hexachlorobiphenyl co-treated with 2,4,5,2',4',5'-hexachlorobiphenyl co-treated with PCB 180] results in decreased expression of KSR2 mRNA (PMID 25510870)
- [2,4,4'-trichlorobiphenyl co-treated with 2,5,2',5'-tetrachlorobiphenyl co-treated with 2,4,5,2',5'-pentachlorobiphenyl co-treated with 2,2',3',4,4',5-hexachlorobiphenyl co-treated with 2,4,5,2',4',5'-hexachlorobiphenyl co-treated with PCB 180] results in increased expression of L1TD1 mRNA (PMID 25510870)
- [2,4,4'-trichlorobiphenyl co-treated with 2,5,2',5'-tetrachlorobiphenyl co-treated with 2,4,5,2',5'-pentachlorobiphenyl co-treated with 2,2',3',4,4',5-hexachlorobiphenyl co-treated with 2,4,5,2',4',5'-hexachlorobiphenyl co-treated with PCB 180] results in increased expression of L3MBTL4 mRNA (PMID 25510870)
- [2,4,4'-trichlorobiphenyl co-treated with 2,5,2',5'-tetrachlorobiphenyl co-treated with 2,4,5,2',5'-pentachlorobiphenyl co-treated with 2,2',3',4,4',5-hexachlorobiphenyl co-treated with 2,4,5,2',4',5'-hexachlorobiphenyl co-treated with PCB 180] results in decreased expression of LANCL3 mRNA (PMID 25510870)
- [2,4,4'-trichlorobiphenyl co-treated with 2,5,2',5'-tetrachlorobiphenyl co-treated with 2,4,5,2',5'-pentachlorobiphenyl co-treated with 2,2',3',4,4',5-hexachlorobiphenyl co-treated with 2,4,5,2',4',5'-hexachlorobiphenyl co-treated with PCB 180] results in increased expression of LARP7 mRNA (PMID 25510870)
- [2,4,4'-trichlorobiphenyl co-treated with 2,5,2',5'-tetrachlorobiphenyl co-treated with 2,4,5,2',5'-pentachlorobiphenyl co-treated with 2,2',3',4,4',5-hexachlorobiphenyl co-treated with 2,4,5,2',4',5'-hexachlorobiphenyl co-treated with PCB 180] results in increased expression of LBR mRNA (PMID 25510870)
- [2,4,4'-trichlorobiphenyl co-treated with 2,5,2',5'-tetrachlorobiphenyl co-treated with 2,4,5,2',5'-pentachlorobiphenyl co-treated with 2,2',3',4,4',5-hexachlorobiphenyl co-treated with 2,4,5,2',4',5'-hexachlorobiphenyl co-treated with PCB 180] results in increased expression of LCA5 mRNA (PMID 25510870)
- [2,4,4'-trichlorobiphenyl co-treated with 2,5,2',5'-tetrachlorobiphenyl co-treated with 2,4,5,2',5'-pentachlorobiphenyl co-treated with 2,2',3',4,4',5-hexachlorobiphenyl co-treated with 2,4,5,2',4',5'-hexachlorobiphenyl co-treated with PCB 180] results in decreased expression of LCE1L mRNA (PMID 25510870)
- [2,4,4'-trichlorobiphenyl co-treated with 2,5,2',5'-tetrachlorobiphenyl co-treated with 2,4,5,2',5'-pentachlorobiphenyl co-treated with 2,2',3',4,4',5-hexachlorobiphenyl co-treated with 2,4,5,2',4',5'-hexachlorobiphenyl co-treated with PCB 180] results in decreased expression of LCN12 mRNA (PMID 25510870)
- [2,4,4'-trichlorobiphenyl co-treated with 2,5,2',5'-tetrachlorobiphenyl co-treated with 2,4,5,2',5'-pentachlorobiphenyl co-treated with 2,2',3',4,4',5-hexachlorobiphenyl co-treated with 2,4,5,2',4',5'-hexachlorobiphenyl co-treated with PCB 180] results in decreased expression of LDB3 mRNA (PMID 25510870)
- [2,4,4'-trichlorobiphenyl co-treated with 2,5,2',5'-tetrachlorobiphenyl co-treated with 2,4,5,2',5'-pentachlorobiphenyl co-treated with 2,2',3',4,4',5-hexachlorobiphenyl co-treated with 2,4,5,2',4',5'-hexachlorobiphenyl co-treated with PCB 180] results in increased expression of LEF1 mRNA (PMID 25510870)
- [2,4,5,2',4',5'-hexachlorobiphenyl co-treated with PCB 180] results in increased expression of LEP mRNA (PMID 24978599)
- [2,4,5,2',5'-pentachlorobiphenyl co-treated with 2,4,5,2',4',5'-hexachlorobiphenyl co-treated with PCB 180] results in increased expression of LEP mRNA (PMID 24978599)
- [2,4,5,2',5'-pentachlorobiphenyl co-treated with PCB 180] results in increased expression of LEP mRNA (PMID 24978599)
- [2,4,4'-trichlorobiphenyl co-treated with 2,5,2',5'-tetrachlorobiphenyl co-treated with 2,4,5,2',5'-pentachlorobiphenyl co-treated with 2,2',3',4,4',5-hexachlorobiphenyl co-treated with 2,4,5,2',4',5'-hexachlorobiphenyl co-treated with PCB 180] results in decreased expression of LEPR mRNA (PMID 25510870)
- [2,4,5,2',4',5'-hexachlorobiphenyl co-treated with PCB 180] results in decreased expression of LEPR mRNA (PMID 24978599)
- [2,4,5,2',5'-pentachlorobiphenyl co-treated with 2,4,5,2',4',5'-hexachlorobiphenyl co-treated with PCB 180] results in decreased expression of LEPR mRNA (PMID 24978599)
- [2,4,5,2',5'-pentachlorobiphenyl co-treated with PCB 180] results in decreased expression of LEPR mRNA (PMID 24978599)
- [2,4,4'-trichlorobiphenyl co-treated with 2,5,2',5'-tetrachlorobiphenyl co-treated with 2,4,5,2',5'-pentachlorobiphenyl co-treated with 2,2',3',4,4',5-hexachlorobiphenyl co-treated with 2,4,5,2',4',5'-hexachlorobiphenyl co-treated with PCB 180] results in decreased expression of LGR6 mRNA (PMID 25510870)
- [2,4,4'-trichlorobiphenyl co-treated with 2,5,2',5'-tetrachlorobiphenyl co-treated with 2,4,5,2',5'-pentachlorobiphenyl co-treated with 2,2',3',4,4',5-hexachlorobiphenyl co-treated with 2,4,5,2',4',5'-hexachlorobiphenyl co-treated with PCB 180] results in increased expression of LHX1 mRNA (PMID 25510870)
- [2,4,4'-trichlorobiphenyl co-treated with 2,5,2',5'-tetrachlorobiphenyl co-treated with 2,4,5,2',5'-pentachlorobiphenyl co-treated with 2,2',3',4,4',5-hexachlorobiphenyl co-treated with 2,4,5,2',4',5'-hexachlorobiphenyl co-treated with PCB 180] results in increased expression of LIAS mRNA (PMID 25510870)
- [2,4,4'-trichlorobiphenyl co-treated with 2,5,2',5'-tetrachlorobiphenyl co-treated with 2,4,5,2',5'-pentachlorobiphenyl co-treated with 2,2',3',4,4',5-hexachlorobiphenyl co-treated with 2,4,5,2',4',5'-hexachlorobiphenyl co-treated with PCB 180] results in increased expression of LILRA6 mRNA (PMID 25510870)
- [2,4,4'-trichlorobiphenyl co-treated with 2,5,2',5'-tetrachlorobiphenyl co-treated with 2,4,5,2',5'-pentachlorobiphenyl co-treated with 2,2',3',4,4',5-hexachlorobiphenyl co-treated with 2,4,5,2',4',5'-hexachlorobiphenyl co-treated with PCB 180] results in decreased expression of LIN7A mRNA (PMID 25510870)
- [2,4,4'-trichlorobiphenyl co-treated with 2,5,2',5'-tetrachlorobiphenyl co-treated with 2,4,5,2',5'-pentachlorobiphenyl co-treated with 2,2',3',4,4',5-hexachlorobiphenyl co-treated with 2,4,5,2',4',5'-hexachlorobiphenyl co-treated with PCB 180] results in decreased expression of LIN7B mRNA (PMID 25510870)
- [2,4,4'-trichlorobiphenyl co-treated with 2,5,2',5'-tetrachlorobiphenyl co-treated with 2,4,5,2',5'-pentachlorobiphenyl co-treated with 2,2',3',4,4',5-hexachlorobiphenyl co-treated with 2,4,5,2',4',5'-hexachlorobiphenyl co-treated with PCB 180] results in decreased expression of LMBRD2 mRNA (PMID 25510870)
- [2,4,4'-trichlorobiphenyl co-treated with 2,5,2',5'-tetrachlorobiphenyl co-treated with 2,4,5,2',5'-pentachlorobiphenyl co-treated with 2,2',3',4,4',5-hexachlorobiphenyl co-treated with 2,4,5,2',4',5'-hexachlorobiphenyl co-treated with PCB 180] results in increased expression of LMNB1 mRNA (PMID 25510870)
- [2,4,4'-trichlorobiphenyl co-treated with 2,5,2',5'-tetrachlorobiphenyl co-treated with 2,4,5,2',5'-pentachlorobiphenyl co-treated with 2,2',3',4,4',5-hexachlorobiphenyl co-treated with 2,4,5,2',4',5'-hexachlorobiphenyl co-treated with PCB 180] results in decreased expression of LMNTD2 mRNA (PMID 25510870)
- [2,4,4'-trichlorobiphenyl co-treated with 2,5,2',5'-tetrachlorobiphenyl co-treated with 2,4,5,2',5'-pentachlorobiphenyl co-treated with 2,2',3',4,4',5-hexachlorobiphenyl co-treated with 2,4,5,2',4',5'-hexachlorobiphenyl co-treated with PCB 180] results in decreased expression of LOXHD1 mRNA (PMID 25510870)
- [2,4,4'-trichlorobiphenyl co-treated with 2,5,2',5'-tetrachlorobiphenyl co-treated with 2,4,5,2',5'-pentachlorobiphenyl co-treated with 2,2',3',4,4',5-hexachlorobiphenyl co-treated with 2,4,5,2',4',5'-hexachlorobiphenyl co-treated with PCB 180] results in increased expression of LPAR2 mRNA (PMID 25510870)
- [2,4,4'-trichlorobiphenyl co-treated with 2,5,2',5'-tetrachlorobiphenyl co-treated with 2,4,5,2',5'-pentachlorobiphenyl co-treated with 2,2',3',4,4',5-hexachlorobiphenyl co-treated with 2,4,5,2',4',5'-hexachlorobiphenyl co-treated with PCB 180] affects the expression of LRBA mRNA (PMID 25510870)
- [2,4,4'-trichlorobiphenyl co-treated with 2,5,2',5'-tetrachlorobiphenyl co-treated with 2,4,5,2',5'-pentachlorobiphenyl co-treated with 2,2',3',4,4',5-hexachlorobiphenyl co-treated with 2,4,5,2',4',5'-hexachlorobiphenyl co-treated with PCB 180] results in decreased expression of LRRC26 mRNA (PMID 25510870)
